MNXR187196: reaction in the MetaNetX namespace

Reaction: CPD-18240 (MNXM1091467) = naphtopyrone YWA1 (MNXM128792) + ACP (MNXM740696) + H2O (WATER)
Not balanced or not checked.
Compounds:
- CPD-18240 (MNXM1091467; seedM:cpd37104), C28H40N3O15PS*2, charge 0, SMILES [*][NH2+][C@@H](COP(=O)([O-])OCC(C)(C)[C@@H](O)C(=O)NCCC(=O)NCCSC(=O)CC(=O)C=C(O)CC(=O)CC(=O)CC(=O)CC(C)=O)C([*])=O
- naphtopyrone YWA1 (MNXM128792; chebi:133763), C14H12O6, charge 0, SMILES CC1(O)CC(=O)C2=C(O)C3=C(O)C=C(O)C=C3C=C2O1
- ACP (MNXM740696; seedM:cpd11493)
- H2O (WATER; mnx:WATER), H2O, charge 0, SMILES [H]O[H]

The same reaction in each source database:
- ModelSEED rxn46983: CPD-18240 = H2O + ACP + 2,5,6,8-tetrahydroxy-2-methyl-2H,3H,4H-naphtho[2,3-b]pyran-4-one
